Enzyme: precorrin-4 C11-methyltransferase
EC 2.1.1.133
Class: Transferases > Transferring one-carbon groups > Methyltransferases
Systematic name: S-adenosyl-L-methionine:precorrin-4 C11 methyltransferase
Also called: precorrin-3 methylase; CobM

Reaction
- S-adenosyl-L-methionine + precorrin-4 = S-adenosyl-L-homocysteine + precorrin-5

Reactions in KEGG
- S-Adenosyl-L-methionine + Precorrin 4 <=> S-Adenosyl-L-homocysteine + Precorrin 5 (R05181)

Substrates
- S-adenosyl-L-methionine; precorrin 4

Products
- S-adenosyl-L-homocysteine; precorrin 5

Pathways
- Porphyrin metabolism (map00860)
- Metabolic pathways (map01100)

Comment
- In the aerobic (late cobalt insertion) cobalamin biosythesis pathway, four enzymes are involved in the conversion of precorrin-3A to precorrin-6A. The first of the four steps is carried out by EC 1.14.13.83, precorrin-3B synthase (CobG), yielding precorrin-3B as the product. This is followed by three methylation reactions, which introduce a methyl group at C-17 (CobJ; EC 2.1.1.131), C-11 (CobM; EC 2.1.1.133) and C-1 (CobF; EC 2.1.1.152) of the macrocycle, giving rise to precorrin-4, precorrin-5, and precorrin-6A, respectively. See EC 2.1.1.271, cobalt-precorrin-4 methyltransferase, for the C11-methyltransferase enzyme that participates in the anaerobic cobalamin biosynthesis pathway.

Orthologs
- precorrin-4/cobalt-precorrin-4 C11-methyltransferase (cobM, cbiF, K05936)

History
- EC 2.1.1.133 created 1999

References
- Crouzet J et al. Genetic and sequence analysis of an 8.7-kilobase Pseudomonas denitrificans fragment carrying eight genes involved in transformation of precorrin-2 to cobyrinic acid. J Bacteriol 172:5980-90 (1990) PMID:2211521
- Roth JR et al. Characterization of the cobalamin (vitamin B12) biosynthetic genes of Salmonella typhimurium. J Bacteriol 175:3303-16 (1993) PMID:8501034
